One subsystem of Staphylococcus aureus N315 (BioModels MODEL2007150001), a genome-scale metabolic model of Staphylococcus aureus: 26 reactions and 18 genes.
The model assigns no subsystems; reactions are grouped by the KEGG pathway of their KEGG reaction, so a group may be only a fragment of its pathway.

1. L-Homoserine:NAD+ oxidoreductase, EC 1.1.1.3
   L-Homoserine + NAD+ <-> L-Aspartate 4-semialdehyde + NADH + H+  (cytosol)
   Genes: SA1164

2. L-Homoserine:NADP+ oxidoreductase, EC 1.1.1.3
   L-Homoserine + NADP+ <-> L-Aspartate 4-semialdehyde + NADPH + H+  (cytosol)
   Genes: SA1164

3. L-Aspartate-4-semialdehyde:NADP+ oxidoreductase (phosphorylating), EC 1.2.1.11
   L-Aspartate 4-semialdehyde + Orthophosphate + NADP+ <-> 4-Phospho-L-aspartate + NADPH + H+  (cytosol)
   Genes: SA1226

4. ATP:L-aspartate 4-phosphotransferase, EC 2.7.2.4
   ATP + L-Aspartate <-> ADP + 4-Phospho-L-aspartate  (cytosol)
   Genes: SA1163 or SA1225

5. Acetyl-CoA:L-homoserine O-acetyltransferase, EC 2.3.1.31
   Acetyl-CoA + L-Homoserine <-> CoA + O-Acetyl-L-homoserine  (cytosol)
   Genes: SA0011

6. O-Succinyl-L-homoserine succinate-lyase (adding cysteine), EC 2.5.1.48
   O-Succinyl-L-homoserine + H2O <-> 2-Oxobutanoate + Succinate + Ammonia  (cytosol)
   Genes: SA0347

7. O-Succinyl-L-homoserine succinate-lyase (adding cysteine), EC 2.5.1.48, 2.5.1.-
   O-Succinyl-L-homoserine + Sulfide <-> L-Homocysteine + Succinate  (cytosol)
   Genes: SA0347

8. 4-O-succinyl-L-homoserine:L-cysteine S-(3-amino-3-carboxypropyl)transferase, EC 2.5.1.48
   O-Succinyl-L-homoserine + L-Cysteine <-> L-Cystathionine + Succinate  (cytosol)
   Genes: SA0347

9. L-Cystathionine Lysteine-lyase (deaminating), EC 4.4.1.1
   L-Cystathionine + H2O <-> L-Cysteine + Ammonia + 2-Oxobutanoate  (cytosol)
   Genes: SA0419

10. O3-Acetyl-L-serine acetate-lyase (adding hydrogen sulfide), EC 2.5.1.47, 2.5.1.65
   O-Acetyl-L-serine + Hydrogen sulfide <-> L-Cysteine + Acetate  (cytosol)
   Genes: SA0471

11. O3-Acetyl-L-serine acetate-lyase (adding hydrogen sulfide), EC 2.5.1.144
   O-Acetyl-L-serine + Thiosulfate <-> S-Sulfo-L-cysteine + Acetate  (cytosol)

12. L-Cysteine:2-oxoglutarate aminotransferase, EC 2.6.1.1
   L-Cysteine + 2-Oxoglutarate <-> Mercaptopyruvate + Glutamate  (cytosol)

13. 3-Mercaptolactate:NAD+ oxidoreductase, EC 1.1.1.27
   3-Mercaptolactate + NAD+ <-> Mercaptopyruvate + NADH  (cytosol)
   Genes: SA0232 or SA2395

14. L-Cysteine L-homocysteine-lyase (deaminating), EC 4.4.1.1, 4.4.1.13, 4.4.1.28
   L-Cysteine + H2O <-> Hydrogen sulfide + Pyruvate + Ammonia  (cytosol)
   Genes: SA0419 or SA0346

15. D-Cysteine sulfide-lyase (deaminating), EC 4.4.1.15
   D-Cysteine + H2O <-> Hydrogen sulfide + Ammonia + Pyruvate  (cytosol)

16. L-Cystine Lysteine-lyase (deaminating), EC 4.4.1.1, 4.4.1.13, 4.4.1.35
   L-Cystine + H2O <-> Pyruvate + Ammonia + Thiocysteine  (cytosol)
   Genes: SA0419 or SA0346

17. Beta-cystathionase, EC 4.4.1.13
   L-Cystathionine + H2O <-> L-Homocysteine + Ammonia + Pyruvate  (cytosol)
   Genes: SA0346

18. 5-Methyltetrahydrofolate:L-homocysteine S-methyltransferase, EC 2.1.1.13
   5-Methyltetrahydrofolate + L-Homocysteine <-> Tetrahydrofolate + L-Methionine  (cytosol)

19. 5-Methyltetrahydropteroyltri-L-glutamate:L-homocysteine, EC 2.1.1.14
   5-Methyltetrahydropteroyltri-L-glutamate + L-Homocysteine <-> Tetrahydropteroyltri-L-glutamate + L-Methionine  (cytosol)
   Genes: SA0344

20. ATP:L-methione S-adenosyltransferase, EC 2.5.1.6
   Orthophosphate + Diphosphate + S-Adenosyl-L-methionine <-> ATP + L-Methionine + H2O  (cytosol)
   Genes: SA1608

21. 2-keto-4-methylthiobutyrate transamination, EC 2.6.1.5, 2.6.1.57
   4-Methylthio-2-oxobutanoic acid + L-Glutamate <-> L-Methionine + 2-Oxoglutarate  (cytosol)

22. S-(5-deoxy-D-ribos-5-yl)-L-homocysteine homocysteine-lyase[(4S)-4,5-dihydroxypentan-2,3-dione-forming], EC 4.4.1.21
   S-Ribosyl-L-homocysteine + H2O <-> D-Ribose + L-Homocysteine  (cytosol)
   Genes: SA1936

23. Methylthioadenosine methylthioribohydrolase, EC 3.2.2.9, 3.2.2.16
   5'-Methylthioadenosine + H2O <-> Adenine + 5-Methylthio-D-ribose  (cytosol)
   Genes: SA1427

24. S-Adenosyl-L-homocysteine homocysteinylribohydrolase, EC 3.2.2.9
   S-Adenosyl-L-homocysteine + H2O <-> S-Ribosyl-L-homocysteine + Adenine  (cytosol)
   Genes: SA1427

25. L-Serine hydro-lyase (deaminating), EC 4.3.1.17
   L-Serine <-> Dehydroalanine + H2O  (cytosol)
   Genes: SA2318 or SA2319

26. serine O-acetyltransferase, EC 2.3.1.30
   L-Serine + Acetyl-CoA <-> O-Acetyl-L-serine + CoA  (cytosol)
   Genes: SA0487

Subsystem: Cysteine and methionine metabolism